Nr6a1: innate immunity interactions
Curated in InnateDB. Organism: Mus musculus.

Rarg interacts with Nr6a1 (physical association; Nr6a1 dna). chromatin immunoprecipitation assay, embryo, PMID 25251699